Text mining of the figure suggests these Homo sapiens genes: STAT1, STAT3, STAT4

Caption: Diagrammatic indication of the cytokines, transcription factors, and signalling molecules which polarise virgin CD4 cells into T helper cell type I cells. Interferon γ (IFN-γ) induces the transcription factor T-bet which induces the high affinity interleukin (IL)-12 receptor on T cells. IL-12 can then bind to its receptor, and activate STAT4, which goes to the nucleus and activates IFN-γ transcription. A plethora of other cytokines can synergise with IL-12 to boost IFN-γ production. IL-23, an IL-12-like cytokine, seems to be more important in activating memory cells. A crucial component of this pathway is the feedback loop by which IFN-γ continues to drive T cells along a Th1 pathway.
Paper: Osteopontin: a new addition to the constellation of cytokines which drive T helper cell type 1 responses in Crohn’s disease. J N Gordon, et al. Gut. 2005 Sep;54(9):1213-1215. PMC1774677, F1
Pathway figure: Diagrammatic indication of the cytokines, transcription factors, and signalling molecules which polarise virgin CD4 cells into T helper cell type I cells
